16 reactions in ModelSEED biochemistry, ordered through shared intermediates.

1. rxn00127 | S-adenosyl-L-methionine carboxy-lyase [(5-deoxy-5-adenosyl)(3-aminopropyl)methylsulfonium-forming] | S-Adenosyl-L-methionine + H+ => CO2 + S-Adenosylmethioninamine | EC 4.1.1.50
2. rxn01406 | S-adenosylmethioninamine:putrescine 3-aminopropyltransferase | Putrescine + S-Adenosylmethioninamine => H+ + 5-Methylthioadenosine + Spermidine | EC 2.5.1.16
3. rxn00322 | L-lysine carboxy-lyase (cadaverine-forming) | L-Lysine + H+ => CO2 + Cadaverine | EC 4.1.1.18
4. rxn12049 | S-adenosylmethioninamine:cadaverine 3-aminopropyltransferase | S-Adenosylmethioninamine + Cadaverine => H+ + 5-Methylthioadenosine + Aminopropylcadaverine | EC 2.5.1.16
5. rxn00414 | hydrogen-carbonate:L-glutamine amido-ligase (ADP-forming, carbamate-phosphorylating) | H2O + 2 ATP + L-Glutamine + H2CO3 <=> 2 ADP + Phosphate + L-Glutamate + 2 H+ + Carbamoylphosphate | EC 6.3.5.5; dG'0 -4.0 +/- 2.0 kcal/mol (dGPredictor)
6. rxn00192 | acetyl-CoA:L-glutamate N-acetyltransferase | Acetyl-CoA + L-Glutamate <=> CoA + H+ + N-Acetyl-L-glutamate | EC 2.3.1.1; dG'0 -7.5 +/- 1.7 kcal/mol (dGPredictor)
7. rxn01917 | ATP:N-acetyl-L-glutamate 5-phosphotransferase | ATP + N-Acetyl-L-glutamate <=> ADP + n-acetylglutamyl-phosphate | EC 2.7.2.8; dG'0 7.6 +/- 0.8 kcal/mol (eQuilibrator)
8. rxn02465 | N-acetyl-L-glutamate-5-semialdehyde:NADP+ 5-oxidoreductase (phosphrylating) | NADP + Phosphate + 2-Acetamido-5-oxopentanoate <=> NADPH + H+ + n-acetylglutamyl-phosphate | EC 1.2.1.38; dG'0 2.7 +/- 0.4 kcal/mol (eQuilibrator)
9. rxn00469 | N2-Acetyl-L-ornithine amidohydrolase | H2O + N-Acetylornithine <=> Acetate + Ornithine | EC 3.5.1.14, 3.5.1.16
10. rxn00470 | L-ornithine carboxy-lyase (putrescine-forming) | Ornithine + H+ => CO2 + Putrescine | EC 4.1.1.17
11. rxn01637 | N2-Acetyl-L-ornithine:2-oxoglutarate aminotransferase | 2-Oxoglutarate + N-Acetylornithine <=> L-Glutamate + 2-Acetamido-5-oxopentanoate | EC 2.6.1.11
12. rxn00405 | L-arginine carboxy-lyase (agmatine-forming) | L-Arginine + H+ => CO2 + Agmatine | EC 4.1.1.19
13. rxn00858 | Agmatine amidinohydrolase | H2O + Agmatine => Urea + Putrescine | EC 3.5.3.11
14. rxn00802 | 2-(Nomega-L-arginino)succinate arginine-lyase (fumarate-forming) | L-Argininosuccinate <=> L-Arginine + Fumarate | EC 4.3.2.1; dG'0 2.8 +/- 0.0 kcal/mol (openTECR)
15. rxn01019 | Carbamoyl-phosphate:L-ornithine carbamoyltransferase | Ornithine + Carbamoylphosphate <=> Phosphate + H+ + Citrulline | EC 2.1.3.3; dG'0 -7.1 +/- 0.0 kcal/mol (openTECR)
16. rxn01434 | L-Citrulline:L-aspartate ligase (AMP-forming) | ATP + L-Aspartate + Citrulline <=> PPi + AMP + H+ + L-Argininosuccinate | EC 6.3.4.5; dG'0 -1.4 +/- 1.8 kcal/mol (openTECR)

Name of this MetaCyc pathway: superpathway of arginine and polyamine biosynthesis
Classes: Amine and Polyamine Biosynthesis
Contains: aminopropylcadaverine biosynthesis; arginine dependent acid resistance; L-arginine biosynthesis I (via L-ornithine); L-arginine degradation III (arginine decarboxylase/agmatinase pathway); L-lysine degradation I; L-ornithine biosynthesis I; putrescine biosynthesis I; putrescine biosynthesis III; spermidine biosynthesis I; superpathway of polyamine biosynthesis I